Ecraprost (USAN/INN)
KEGG drug D02723

Properties
* Formula: C28H48O6
* Exact mass: 480.3451
* Mol weight: 480.68

Efficacy
* Platelet aggregation inhibitor, Prostaglandin E1 receptor agonist

Targets
* PTGER1

Class
* Hormonal agent
* DG01961  Prostaglandin derivative
* DG01611  Prostaglandin E1 derivative

Classification
* Drug groups > Hormonal agent > DG01961  Prostaglandin derivative > DG01611  Prostaglandin E1 derivative
* Target-based classification of drugs > G Protein-coupled receptors > Rhodopsin family > Prostaglandin > PTGER1

Comment
* Prostaglandin derivative
* Treatment of peripheral arterial occlusive disease

Cross-references
* CAS: 136892-64-3
* PubChem: 17396890
* LigandBox: D02723
